Organism: Methanococcoides burtonii (strain DSM 6242 / NBRC 107633 / OCM 468 / ACE-M)

Sub-pathway: dUMP from dCTP (dUTP route)
Step 2 of 2: Probable deoxyuridine 5'-triphosphate nucleotidohydrolase, gene dut (Mbur_0910), UniProt Q12XH1, EC 3.6.1.23
  dUTP + H2O = dUMP + diphosphate + H(+) [RHEA:10248]
  Function: This enzyme is involved in nucleotide metabolism: it produces dUMP, the immediate precursor of thymidine nucleotides and it decreases the intracellular concentration of dUTP so that uracil cannot be incorporated into DNA.
  Evidence for the pathway: by sequence model

Pathway: dUMP biosynthesis (pyrimidine metabolism) in Methanococcoides burtonii (strain DSM 6242 / NBRC 107633 / OCM 468 / ACE-M).
